Drug: Fenquizone potassium salt
KEGG drug D07955
Also called: Idrolone (TN)

## Properties
- Formula: C14H12ClN3O3S. K
- Exact mass: 375.9925
- Mol weight: 376.88

## Efficacy
- Diuretic

## Class
- Cardiovascular agent
- DG03231  Antihypertensive
- DG02992  Thiazide related diuretic
- DG01690  Sulfonamide diuretic
- DG02992  Thiazide related diuretic

## Classification
- Anatomical Therapeutic Chemical (ATC) classification > C CARDIOVASCULAR SYSTEM > C03 DIURETICS > C03B LOW-CEILING DIURETICS, EXCL. THIAZIDES > C03BA Sulfonamides, plain > C03BA13 Fenquizone
- Drug groups > Cardiovascular agent > DG03231  Antihypertensive > DG02992  Thiazide related diuretic > DG00270  Fenquizone
- Drug groups > Cardiovascular agent > DG01690  Sulfonamide diuretic > DG02992  Thiazide related diuretic > DG00270  Fenquizone

## Comment
- Sulfonamide derivative
- ATC code: C03BA13
- Chemical structure group: DG00270

## Cross-references
- CAS: 52246-40-9
- PubChem: 96024650
